Organism: Cupriavidus metallidurans (strain ATCC 43123 / DSM 2839 / NBRC 102507 / CH34) (Ralstonia metallidurans)

Sub-pathway: 1-deoxy-D-xylulose 5-phosphate from D-glyceraldehyde 3-phosphate and pyruvate
Step 1 of 1: 1-deoxy-D-xylulose-5-phosphate synthase, gene dxs (Rmet_2615), UniProt Q1LK34, EC 2.2.1.7
  D-glyceraldehyde 3-phosphate + pyruvate + H(+) = 1-deoxy-D-xylulose 5-phosphate + CO2 [RHEA:12605]
  Cofactors: Mg(2+), thiamine diphosphate
  Evidence for the pathway: by sequence model

Pathway: 1-deoxy-D-xylulose 5-phosphate biosynthesis (metabolic intermediate biosynthesis) in Cupriavidus metallidurans (strain ATCC 43123 / DSM 2839 / NBRC 102507 / CH34) (Ralstonia metallidurans).
